EC 3.1.1.101: poly(ethylene terephthalate) hydrolase (BRENDA) (part 1 of 2)
MetaCyc pathways: polyethylene terephthalate degradation

Protein:
- Fusarium oxysporum, Fusarium oxysporum LCH I, Fusarium vanettenii, Fusarium vanettenii DSM 62420, Ideonella sakaiensis [Nimchua 2007, Ma 2018]
- commercial cutinase preparation from Novozym; Humicola insolens [de Castro 2017]
- commercial lipase preparation from Sigma-Aldrich; Aspergillus oryzae, Burkholderia cepacia, Diutina rugosa, Moesziomyces antarcticus, Pseudomonas fluorescens, Rhizomucor miehei, Rhizopus arrhizus, Rhizopus niveus, Sus scrofa, Triticum aestivum [de Castro 2017]
- commercial preparation from Sigma-Aldrich; Thermomyces lanuginosus [de Castro 2017]
- cut1 (E9LVH8); Thermobifida cellulosilytica [Gamerith 2017]
- cut2 (E5BBQ3); Thermobifida fusca, Thermobifida fusca KW3 [Wei 2016b, Barth 2016b]
- cut2 (E5BBQ3) (cf. EC 3.1.1.74); Thermobifida fusca, Thermobifida fusca KW3 [Roth 2014, Barth 2015, Wei 2016a, Barth 2016a, Wei 2012, Then 2016, Schmidt 2016, Wei 2014b]
- E5BBQ2, cut2 (E5BBQ3) (E5BBQ2: cf. EC 3.1.1.74); Thermobifida fusca, Thermobifida fusca KW3 [Then 2015]
- G9BY57; uncultured bacterium [Schmidt 2016]
- G9BY57 (cf. EC 3.1.1.74); uncultured bacterium [Barth 2016a]
- ISF6_4831 (A0A0K8P6T7); Ideonella sakaiensis, Ideonella sakaiensis 201-F6 [Yoshida 2016, Seo 2018, Fecker 2018, Liu 2018, Furukawa 2018, Chen 2018, Huang 2018, Han 2017, Joo 2018, Austin 2018]
- Tcur_0390 (D1A2H1), Tcur_1278 (D1A9G5) (Tcur_0390 (D1A2H1): cf. EC 3.1.1.3; Tcur_1278 (D1A9G5): cf. EC 3.1.1.3); Thermomonospora curvata, Thermomonospora curvata DSM 43183 [Wei 2014a]

Substrates and products:
- analysis of the partially hydrolyzed PET nanoparticles provides indirect evidence for an endo-type hydrolytic mechanism of Cut2 in the heterogeneous degradation of aromatic polyesters; Thermobifida fusca, Thermobifida fusca KW3 [Wei 2014b]
- enzyme additionally catalyzes hydrolysis of ethylene terephthalate and bis(2-hydroxyethyl) terephthalic acid, reaction of EC 3.1.1.102; Thermobifida fusca [Barth 2015]
- enzyme shows low activity on 4-nitrophenyl aliphatic esters; Ideonella sakaiensis, Ideonella sakaiensis 201-F6 [Yoshida 2016]
- (epsilon-caprolactone)n + H2O -> (epsilon-caprolactame)n-1 + ethylene terephthalate; Thermomonospora curvata, Thermomonospora curvata DSM 43183 [Wei 2014a]
- (ethylene terephthalate)n + H2O -> (ethylene terephthalate)n-1 + 4-[(2-hydroxyethoxy)carbonyl]benzoate; Thermomonospora curvata, Thermomonospora curvata DSM 43183, Fusarium oxysporum, Fusarium vanettenii, Fusarium vanettenii DSM 62420, Fusarium oxysporum LCH I, Thermobifida fusca, Thermobifida fusca KW3, Ideonella sakaiensis, Ideonella sakaiensis 201-F6 [Wei 2014a, Nimchua 2007, Wei 2014b, Wei 2016b, Barth 2016b, Liu 2018, Ma 2018, Han 2017]
- (ethylene terephthalate)n + H2O -> (ethylene terephthalate)n-1 + 4-[(2-hydroxyethoxy)carbonyl]benzoate (4-[(2-hydroxyethoxy)carbonyl]benzoate is the predominant product); Sus scrofa, Triticum aestivum, Pseudomonas fluorescens, Rhizopus arrhizus, Burkholderia cepacia, Humicola insolens, Aspergillus oryzae, Diutina rugosa, Rhizopus niveus, Rhizomucor miehei, Thermomyces lanuginosus, Moesziomyces antarcticus [de Castro 2017]
- (ethylene terephthalate)n + H2O -> (ethylene terephthalate)n-1 + 4-[(2-hydroxyethoxy)carbonyl]benzoate (high flexibility of PETase loops at room temperature enables this enzyme to bind and degrade PET more efficiently than other cutinases); Ideonella sakaiensis, Ideonella sakaiensis 201-F6 [Fecker 2018, Austin 2018]
- (ethylene terephthalate)n + H2O -> (ethylene terephthalate)n-1 + 4-[(2-hydroxyethoxy)carbonyl]benzoate (substrates are amorphous PET film or PET fibers; product: terephthalate is the dominant hydrolysis product detected after a reaction time of 50 h at 65°C. Monohydroxyethylene terephthalate which inhibits the hydrolysis of PET is almost completely converted into terephthalate and accounts for less than 9.1% of the total hydrolysis products); Thermobifida fusca, Thermobifida fusca KW3 [Wei 2016a]
- (ethylene terephthalate)n + H2O -> (ethylene terephthalate)n-1 + mono(2-hydroxyethyl)terephthalic acid (product: mono(2-hydroxyethyl)terephthalic acid is the major product, plus minor amounts of terephthalic acid and bis(2-hydroxyethyl) terephthalic acid); Ideonella sakaiensis, Ideonella sakaiensis 201-F6 [Yoshida 2016]
- (ethylene terephthalate)n + H2O -> terephthalic acid + mono(2-hydroxyethyl)terephthalate + ? (hydrolysis of poly(ethylene terephthalate) (PET) is shown for all three enzymes (native Thc_Cut1 and two glycosylation site knockout mutants (Thc_Cut1_koAsn and Thc_Cut1_koST)) based on quantification of released products by HPLC and similar concentrations of released terephthalic acid (TPA) and mono(2-hydroxyethyl) terephthalate (MHET)); Thermobifida cellulosilytica [Gamerith 2017]
- 4-nitrophenyl acetate + H2O -> 4-nitrophenol + acetate; Ideonella sakaiensis [Ma 2018]
- 4-nitrophenyl acetate + H2O -> acetate + 4-nitrophenol; Ideonella sakaiensis, Ideonella sakaiensis 201-F6 [Fecker 2018]
- 4-nitrophenyl butanoate + H2O -> 4-nitrophenol + butanoate; Thermomonospora curvata, Thermomonospora curvata DSM 43183, Fusarium oxysporum, Fusarium vanettenii, Fusarium vanettenii DSM 62420, Fusarium oxysporum LCH I [Wei 2014a, Nimchua 2007]
- bis(2-hydroxyethyl) terephthalic acid + H2O -> mono(2-hydroxyethyl)terephthalic acid + ethylene glycol (product: enzyme does not catalyze further decomposition of mono(2-hydroxyethyl)terephthalic acid); Ideonella sakaiensis, Ideonella sakaiensis 201-F6 [Yoshida 2016]
- poly(3-hydroxybutyrate-co-3-hydroxyvalerate) + H2O -> 3-hydroxybutyric acid + ? (polyesters poly(butylene succinate) is hydrolyzed to significantly higher extent than poly(3-hydroxybutyrate-co-3-hydroxyvalerate)); Thermobifida cellulosilytica [Gamerith 2017]
- polyesters poly(butylene succinate) + H2O -> succinic acid + 1,4-butanediol + ? (polyesters poly(butylene succinate) is hydrolyzed to significantly higher extent than poly(3-hydroxybutyrate-co-3-hydroxyvalerate)); Thermobifida cellulosilytica [Gamerith 2017]
- polyethylene-2,5-furandicarboxylate + H2O -> ?; Ideonella sakaiensis, Ideonella sakaiensis 201-F6 [Austin 2018]

Metals and ions:
- Ca2+ (and Mg2+, presence of 10 mM each increases thermostability by about 10 degrees. Residues Asp174, Asp204, and Glu253 are potential binding residues for the two cations); Thermobifida fusca [Then 2015]
- Ca2+ (and Mg2+, presence of 10 mM each increases thermostability by about 14 degrees); Thermobifida fusca [Then 2015]
- Mg2+ (and Ca2+, presence of 10 mM each increases thermostability by about 10 degrees); Thermobifida fusca [Then 2015]
- Mg2+ (and Ca2+, presence of 10 mM each increases thermostability by about 10 degrees. Residues Asp174, Asp204, and Glu253 are potential binding residues for the two cations); Thermobifida fusca [Then 2015]

Inhibitors (-):
- 4-[(2-hydroxyethoxy)carbonyl]benzoate; Thermobifida fusca [Barth 2016b]
- bis(2-hydroxyethyl) terephthalic acid (competitive inhibition of the hydrolytic activity against PET nanoparticles); Thermobifida fusca [Barth 2015]
- ethylene terephthalate (competitive inhibition of the hydrolytic activity against PET nanoparticles); Thermobifida fusca [Barth 2015]
- mono-(2-hydroxyethyl) terephthalate (strong inhibition); Thermobifida fusca [Wei 2016a]
- mono-(2-hydroxyethyl) terephthalate (strong inhibitor); Thermobifida fusca [Wei 2016b]
- MOPS (hydrolytic activity against PET films is strongly influenced by the reaction medium buffers tris(hydroxymethyl)aminomethane (Tris), 3-(N-morpholino)propanesulfonic acid (MOPS), and sodium phosphate. At a MOPS concentration of 1 M, the hydrolysis rate decreases by 90%. MOPS acts as a competitive inhibitor); uncultured bacterium [Schmidt 2016]
- MOPS (hydrolytic activity against PET films is strongly influenced by the reaction medium buffers tris(hydroxymethyl)aminomethane (Tris), 3-(N-morpholino)propanesulfonic acid (MOPS), and sodium phosphate. MOPS acts as a competitive inhibitor); Thermobifida fusca [Schmidt 2016]
- PMSF (the PMSF protein complex reveals covalent modification of S130 and binding of one of the oxygens of the tetrahedral adduct in the oxyanion hole formed by the main chain nitrogens of M131 and Y60); Thermobifida fusca [Roth 2014]
- Tris (hydrolytic activity against PET films is strongly influenced by the reaction medium buffers tris(hydroxymethyl)aminomethane (Tris), 3-(N-morpholino)propanesulfonic acid (MOPS), and sodium phosphate. At a Tris concentration of 1 M, the hydrolysis rate decreases by about 80%. Tris acts as a competitive inhibitor); Thermobifida fusca [Schmidt 2016]
- Tris (hydrolytic activity against PET films is strongly influenced by the reaction medium buffers tris(hydroxymethyl)aminomethane (Tris), 3-(N-morpholino)propanesulfonic acid (MOPS), and sodium phosphate. At a Tris concentration of 1 M, the hydrolysis rate decreases by more than 90%. Tris acts as a competitive inhibitor); uncultured bacterium [Schmidt 2016]

Ki:
- 170 mM for MOPS (pH 8.0, 60°C); uncultured bacterium [Schmidt 2016]
- 240 mM for Tris (pH 8.0, 60°C); uncultured bacterium [Schmidt 2016]
- 440 mM for Tris (pH 8.0, 60°C); Thermobifida fusca [Schmidt 2016]
- 80 mM for MOPS (pH 8.0, 60°C); Thermobifida fusca [Schmidt 2016]

KM:
- 1.2 mM for 4-nitrophenyl acetate (30°C, pH 7.0, mutant enzyme I179F); Ideonella sakaiensis [Ma 2018]
- 3.8 mM for 4-nitrophenyl acetate (30°C, pH 7.0, mutant enzyme L88F); Ideonella sakaiensis [Ma 2018]
- 4.5 mM for 4-nitrophenyl acetate (30°C, pH 7.0, mutant enzyme R61A); Ideonella sakaiensis [Ma 2018]
- 4.6 mM for 4-nitrophenyl acetate (30°C, pH 7.0, wild-type enzyme); Ideonella sakaiensis [Ma 2018]

kcat:
- 107.7 s-1 for 4-nitrophenyl acetate (30°C, pH 7.0, mutant enzyme I179F); Ideonella sakaiensis [Ma 2018]
- 12.4 s-1 for 4-nitrophenyl butanoate (pH 8.5, 25°C); Thermomonospora curvata [Wei 2014a]
- 2.3 s-1 for 4-nitrophenyl butanoate (pH 8.5, 25°C); Thermomonospora curvata [Wei 2014a]
- 27 s-1 for 4-nitrophenyl acetate (30°C, pH 7.0, wild-type enzyme); Ideonella sakaiensis [Ma 2018]
- 41.9 s-1 for 4-nitrophenyl acetate (30°C, pH 7.0, mutant enzyme R61A); Ideonella sakaiensis [Ma 2018]
- 44.8 s-1 for 4-nitrophenyl acetate (30°C, pH 7.0, mutant enzyme L88F); Ideonella sakaiensis [Ma 2018]

kcat/KM:
- 11.8 mM-1 s-1 for 4-nitrophenyl acetate (30°C, pH 7.0, mutant enzyme L88F); Ideonella sakaiensis [Ma 2018]
- 5.9 mM-1 s-1 for 4-nitrophenyl acetate (30°C, pH 7.0, wild-type enzyme); Ideonella sakaiensis [Ma 2018]
- 89.8 mM-1 s-1 for 4-nitrophenyl acetate (30°C, pH 7.0, mutant enzyme I179F); Ideonella sakaiensis [Ma 2018]
- 9.3 mM-1 s-1 for 4-nitrophenyl acetate (30°C, pH 7.0, mutant enzyme R61A); Ideonella sakaiensis [Ma 2018]

Specific activity:
- 83.1 µmol/min/mg (pH 8.5, 25°C); Thermomonospora curvata [Wei 2014a]
- 88.8 µmol/min/mg (pH 8.5, 25°C); Thermomonospora curvata [Wei 2014a]

Localisation:
- extracellular; Ideonella sakaiensis [Seo 2018, Huang 2018]
- soluble; Fusarium oxysporum, Fusarium vanettenii [Nimchua 2007]

Source tissue:
- pancreas; Sus scrofa [de Castro 2017]

Post-translational modification:
- glycoprotein; Thermobifida cellulosilytica [Gamerith 2017]

Variants:
- A180I (mutation results in more space on the binding center and higher activity than the wild-type enzyme); Ideonella sakaiensis [Liu 2018]
- C174S (production of 4-[(2-hydroxyethoxy)carbonyl]benzoate is reduced to less than 5% compared to wild-type value); Ideonella sakaiensis [Han 2017]
- C210S (production of 4-[(2-hydroxyethoxy)carbonyl]benzoate is is abolished); Ideonella sakaiensis [Han 2017]
- D174C/D253C (increase in melting temperature in absence and in presence of Ca2+); Thermobifida fusca [Then 2016]
- D177A (inactive mutant enzyme); Ideonella sakaiensis [Liu 2018]
- D204C/E253C (increase in melting temperature); Thermobifida fusca [Then 2016]
- D204C/E253C/D174R (increase in temperature optimum to 75-80°C, mutant causes a weight loss of PET films of 25.0% at 70 °C after a reaction time of 48 h, compared to 0.3% for wild-type); Thermobifida fusca [Then 2016]
- D204R (mutation in residue involved in metal ion binding. Increase in melting point by 14 degrees compared to wild-type. Presence of 10 mM CaCl2 does not result in a considerable increase in melting point); Thermobifida fusca [Then 2015]
- E253R (mutation in residue involved in metal ion binding. Increase in melting point by 14 degrees compared to wild-type. Presence of 10 mM CaCl2 does not result in a considerable increase in melting point); Thermobifida fusca [Then 2015]
- G62A (exchange of amino acid residues of TfCut2 involved in substrate binding with those present in LC-cutinase, UniProt ID G9BY57, from an uncultured bacterium, leads to enzyme variants with increased PET hydrolytic activity at 65°C. Variant causes a weight loss of PET films of more than 42% after 50 h of hydrolysis, corresponding to a 2.7fold increase compared to the wild type enzyme. Mutant G62A reveals a 5.5fold lower binding constant to the inhibitor mono-(2-hydroxyethyl) terephthalate than the wild type enzyme); Thermobifida fusca [Wei 2016a]
- G62A (mutant enzyme shows highly increased activity in hydrolyzing PET films and fibers. The mutant causes a weight loss of PET films of more than 42% after 50 h of hydrolysis, corresponding to a 2.7fold increase compared to the wild type enzyme. Kinetic analysis based on the released PET hydrolysis products confirms the superior hydrolytic activity of G62A with a fourfold higher hydrolysis rate constant and a 1.5fold lower substrate binding constant than those of the wild type enzyme. Mutant enzyme G62A reveals a 5.5fold lower binding constant to the inhibitor than the wild type enzyme indicating that its increased PET hydrolysis activity is the result of a relieved product inhibition by mono-(2-hydroxyethyl) terephthalate); Thermobifida fusca [Wei 2016b]
- G62A/I213S (exchange of amino acid residues of TfCut2 involved in substrate binding with those present in LC-cutinase, UniProt ID G9BY57, from an uncultured bacterium, leads to enzyme variants with increased PET hydrolytic activity at 65°C. Variant causes a weight loss of PET films of more than 42% after 50 h of hydrolysis, corresponding to a 2.7fold increase compared to the wild type enzyme); Thermobifida fusca [Wei 2016a]
- G62A/I213S (mutant enzyme shows highly increased activity in hydrolyzing PET films and fibers. The mutant causes a weight loss of PET films of more than 42% after 50 h of hydrolysis, corresponding to a 2.7fold increase compared to the wild type enzyme); Thermobifida fusca [Wei 2016b]
- H208A (inactive mutant enzyme); Ideonella sakaiensis [Liu 2018]
- I179A (production of 4-[(2-hydroxyethoxy)carbonyl]benzoate is reduced to about 15% compared to wild-type value); Ideonella sakaiensis [Han 2017]
- I179F (enzymatic activity of the mutant enzyme exhibits 2.5fold increase in comparison with wild-type PETase); Ideonella sakaiensis [Ma 2018]
- L88F (enzymatic activity of the mutant enzyme exhibits 2.1fold increase in comparison with wild-type PETase); Ideonella sakaiensis [Ma 2018]
- M132A (marked decrease in hydrolysis activity); Ideonella sakaiensis [Liu 2018]
- M132A (production of 4-[(2-hydroxyethoxy)carbonyl]benzoate is reduced to about 15% compared to wild-type value); Ideonella sakaiensis [Han 2017]
- Q90A (marked decrease in hydrolysis activity); Ideonella sakaiensis [Liu 2018]
- R61A (enzymatic activity of the mutant enzyme exhibits 1.4fold increase in comparison with wild-type PETase); Ideonella sakaiensis [Ma 2018]
- S131A (inactive mutant enzyme); Ideonella sakaiensis [Liu 2018]
- S131A (production of 4-[(2-hydroxyethoxy)carbonyl]benzoate is reduced to less than 5% compared to wild-type value); Ideonella sakaiensis [Han 2017]
- S185H (production of 4-[(2-hydroxyethoxy)carbonyl]benzoate is reduced to about 45% compared to wild-type value); Ideonella sakaiensis [Han 2017]
- S209F (strongly reduced hydrolysis of the PET particles); Ideonella sakaiensis [Liu 2018]
- S238F/W159H (the mutant enzyme adopts a more productive interaction with PET); Ideonella sakaiensis [Austin 2018]
- T59A (production of 4-[(2-hydroxyethoxy)carbonyl]benzoate is reduced to about 95% compared to wild-type value); Ideonella sakaiensis [Han 2017]
- W130A (mutation results in more space on the binding center and higher activity than the wild-type enzyme); Ideonella sakaiensis [Liu 2018]
- W130A (production of 4-[(2-hydroxyethoxy)carbonyl]benzoate is reduced to about 15% compared to wild-type value); Ideonella sakaiensis [Han 2017]
- W130H (mutation results in more space on the binding center and higher activity than the wild-type enzyme); Ideonella sakaiensis [Liu 2018]
- W130H (production of 4-[(2-hydroxyethoxy)carbonyl]benzoate is reduced to about 10% compared to wild-type value); Ideonella sakaiensis [Han 2017]
- W156A (marked decrease in hydrolysis activity); Ideonella sakaiensis [Liu 2018]
- W156A (production of 4-[(2-hydroxyethoxy)carbonyl]benzoate is reduced to about 10% compared to wild-type value); Ideonella sakaiensis [Han 2017]
- Y58A (mutation results in more space on the binding center and higher activity than the wild-type enzyme); Ideonella sakaiensis [Liu 2018]
- Y58A (production of 4-[(2-hydroxyethoxy)carbonyl]benzoate is reduced to about 80% compared towild-type value); Ideonella sakaiensis [Han 2017]

pH optimum:
- 8.5; Thermomonospora curvata [Wei 2014a]
- 9 (assay at); Ideonella sakaiensis [Han 2017]

pH range:
- 9.5 (60% of maximum activity); Thermomonospora curvata [Wei 2014a]

Temperature optimum:
- 30 °C (assay at); Ideonella sakaiensis [Han 2017]
- 55 °C; Thermomonospora curvata [Wei 2014a]
- 60 °C; Thermomonospora curvata [Wei 2014a]
- 65-70 °C (wild-type); Thermobifida fusca [Then 2016]
- 75-80 °C (mutant D204C/E253C/D174R); Thermobifida fusca [Then 2016]

pI:
- 9.6; Ideonella sakaiensis [Austin 2018]

Thermal stability:
- the addition of 10 mM Ca2+ or Mg2+ cations to the enzyme results in an increase of the melting point of about 10°C; Thermobifida fusca [Then 2015]
- the addition of 10 mM Ca2+ or Mg2+ cations to the enzyme results in an increase of the melting point of up to 14 degrees; Thermobifida fusca [Then 2015]
- 50 °C (60 min, 40% residual activity); Thermomonospora curvata [Wei 2014a]
- 55 °C (60 min, 80% residual activity); Thermomonospora curvata [Wei 2014a]
- 60 °C (10 min, 15% residual activity); Thermomonospora curvata [Wei 2014a]
- 60 °C (10 min, 35% residual activity); Thermomonospora curvata [Wei 2014a]
- 61 °C (loss of activity above); Thermobifida fusca [Roth 2014]
- 69.8 °C (melting temperature, wild-type); Thermobifida fusca [Then 2016]
- 70 °C (melting temperature); Thermobifida fusca [Roth 2014]
- 71.2 °C (melting point); Thermobifida fusca [Then 2015]
- 84.6 °C (melting temperature, wild-type, presence of 10 mM Ca2+); Thermobifida fusca [Then 2016]
- 88.3 °C (melting temperature, mutant D174C/E253C); Thermobifida fusca [Then 2016]
- 88.3 °C (melting temperature, mutant D204C/E253C); Thermobifida fusca [Then 2016]
- 91.6 °C (melting temperature, mutant D174C/E253C, presence of 10 mM Ca2+); Thermobifida fusca [Then 2016]

Crystal structure:
- 0.92 A resolution X-ray crystal structure reveals features common to both cutinases and lipases. PETase retains the ancestral alpha/beta-hydrolase fold but exhibits a more open active-site cleft than homologous cutinases; Ideonella sakaiensis [Austin 2018]
- hanging-drop vapor-diffusion technique at 20°C. Crystal structure of PETase at 1.5 A resolution. The enzyme has a Ser-His-Asp catalytic triad at its active site and contains an optimal substrate binding site to accommodate four monohydroxyethyl terephthalate moieties of PET. Based on structural and site-directed mutagenesis experiments, the detailed process of PET degradation into MHET, terephthalic acid, and ethylene glycol is suggested; Ideonella sakaiensis [Joo 2018]
- molecular replacement with a poly-Ala model of Streptomyces exofoliatus lipase, PDB-ID: 1JFR, in free as well as in inhibitor-bound form. The enzyme forms a classical alpha/beta-hydrolase fold with a central nine-stranded beta-sheet flanked by 11 alpha-helices on both sides. The catalytic triad, comprising S130, D176 and H208, is located in a crevice on the surface of the enzyme; Thermobifida fusca [Roth 2014]
- sitting drop vapor diffusion method at 4°C with a mixture at a 1:1 ratio of protein and reservoir solution. Crystal structure of PETase is determined at 2.02 A resolution and employed in molecular dynamics simulations showing that the active site of PETase has higher flexibility at room temperature than its thermophilic counterparts. This flexibility is controlled by a novel disulfide bond in its active site, with its removal leading to destabilization of the catalytic triad and reduction of the hydrolase activity. High flexibility of PETase loops at room temperature enables this enzyme to bind and degrade PET more efficiently than other cutinases; Ideonella sakaiensis [Fecker 2018]
- sitting-drop vapor-diffusion method at 25°C, crystallized in the orthorhombic space group P212121. The structure is solved at 1.58 A resolution; Ideonella sakaiensis [Han 2017]
- structural model generated on the basis of PDB ID 3VIS. The polyester hydrolase reveals a typical alpha/beta hydrolase fold. The catalytic triad formed by residues S130, D176 and H208 is exposed to the solvent; Thermomonospora curvata [Wei 2014a]

Cloning:
- cloned into a pET24b vector and transformed into Escherichia coli BL21-Gold(DE3); Ideonella sakaiensis [Fecker 2018]
- expressed in Pichia pastoris. No significant differences between the expression of native Thc_Cut1 and of two glycosylation site knock out mutants (Thc_Cut1_koAsn and Thc_Cut1_koST) concerning the total extracellular protein concentration and volumetric activity are observed; Thermobifida cellulosilytica [Gamerith 2017]
- expression in Escherichia coli; Thermomonospora curvata, Ideonella sakaiensis [Wei 2014a, Seo 2018, Austin 2018]
- expression in Escherichia coli BL21 and in in Bacillus subtilis 168; Ideonella sakaiensis [Huang 2018]
- the crystal structures of PETase in complex with substrate and product analogs provide critical information for understanding the mechanism of action of PETase. The wobbling conformation of W156 is closely related to the binding of substrate and product; Ideonella sakaiensis [Chen 2018]
- the PETase from Ideonella sakaiensis without the N-terminal 29 amino acids is chemically synthesized, ligated into the pET32a vector, and expressed in Escherichia coli; Ideonella sakaiensis [Han 2017]

Application:
- analysis (determination of enzymatic hydrolysis by measuring the change of intensity of transmitted light due to the scattering effect of PET nanoparticles immobilized in an agarose gel); Thermobifida fusca [Wei 2014b]
- analysis (fluorimetric assay for the fast determination of the activity of polyester-hydrolyzing enzymes in a large number of samples. The assay is robust at different buffer concentrations, reaction times, pH values, and in the presence of proteins and can be used to quantify the amount of terephthalate obtained as the final degradation product of the enzymatic hydrolysis of PET in a microplate format); Thermobifida fusca [Wei 2012]
- degradation (Tat-independent secretion of polyethylene terephthalate hydrolase PETase in Bacillus subtilis 168 mediated by its native signal peptide. Widespread utilization of polyethylene terephthalate (PET) has caused critical environmental pollution. The enzymatic degradation of PET is a promising solution to this problem. PETase, which exhibits much higher PET hydrolytic activity than other enzymes, is successfully secreted into extracellular milieu from Bacillus subtilis 168 under the direction of its native signal peptide (named SPPETase)); Ideonella sakaiensis [Huang 2018]
- degradation (a dual enzyme system composed of a polyester hydrolase and a carboxylesterase enhances the biocatalytic degradation of polyethylene terephthalate films. Since the enzymatic PET hydrolysis is inhibited by the degradation intermediate 4-[(2-hydroxyethoxy)carbonyl]benzoate, a dual enzyme system consisting of a polyester hydrolase and the immobilized carboxylesterase TfCa from Thermobifida fusca KW3 is employed for the hydrolysis of PET films at 60°C. HPLC analysis of the reaction products obtained after 24 h of hydrolysis shows an increased amount of soluble products with a lower proportion of 4-[(2-hydroxyethoxy)carbonyl]benzoate in the presence of the immobilized carboxylesterase TfCa. The results indicate a continuous hydrolysis of the inhibitory 4-[(2-hydroxyethoxy)carbonyl]benzoate by the immobilized carboxylesterase TfCa and demonstrate its advantage as a second biocatalyst in combination with a polyester hydrolase for an efficient degradation oft PET films); Thermobifida fusca [Barth 2016b]
- degradation (a dual enzyme system consisting of the polyester hydrolase and the immobilized carboxylesterase TfCa from Thermobifida fusca KW3 can be employed for the hydrolysis of PET films at 60°C, resulting in an increased amount of soluble products with a lower proportion of mono-(2-hydroxyethyl)terephthalate in the presence of the immobilized TfCa); Thermobifida fusca [Barth 2016a]
- degradation (a dual enzyme system consisting of the polyester hydrolase and the immobilized carboxylesterase TfCa from Thermobifida fusca KW3 can be employed for the hydrolysis of PET films at 60°C, resulting in an increased amount of soluble products with a lower proportion of mono-(2-hydroxyethyl)terephthalate in the presence of the immobilized TfCa. The dual enzyme system with LC-cutinase produces a 2.4fold higher amount of degradation products compared to Thermobifida fusca enzyme Cut2 after a reaction time of 24 h); uncultured bacterium [Barth 2016a]
- degradation (at 50°C, a maximum hydrolysis rate for poly(ethylene terephthalate) nanoparticles of 0.0033 per min is determined with 80 microg/ml of Tcur_1278. With 50 microg/ml of Tcur_1278, the hydrolysis rate increases 1.8fold at 55°C and 2.6fold at 60°C); Thermomonospora curvata [Wei 2014a]
- degradation (at 50°C, a maximum hydrolysis rate of poly(ethylene terephthalate) nanoparticles of 0.0059 per min is determined with 20 microg/ml of Tcur_0390); Thermomonospora curvata [Wei 2014a]
- degradation (bioconversion of plastics); Ideonella sakaiensis [Han 2017]
- degradation (biodegradability of PET is mainly influenced by the mobility of the polyester chains, which determine the affinity and accessibility of the ester bonds to the enzyme. The hydrolysis rates of enzymatic PET degradation are predominantly controlled by the efficient substrate adsorption rather than by the hydrolysis of the ester bonds. Nanoparticles prepared from PET samples of different crystallinity show a high proportion of amorphous domains and thus in the corresponding biodegradability); Thermobifida fusca [Wei 2014b]
- degradation (due to its low structural stability and solubility, it is difficult to apply standard laboratory-level Ideonella sakaiensis PETase expression and purification procedures in industry. To overcome this difficulty, the expression of IsPETase can be improved by using a secretion system. The extracellular enzyme is successfully produced using pET22b-SPMalE:IsPETase and pET22b-SPLamB:IsPETase expression systems. The secreted IsPETase has PET-degradation activity. The work will be used for development of a new Escherichia coli strain capable of degrading and assimilating PET in its culture medium); Ideonella sakaiensis [Seo 2018]
- degradation (enzymatic degradation of poly(ethylene terephthalate) (PET) is promising because this process is safer than conventional industrial approaches. Acceleration of enzymatic degradation of poly(ethylene terephthalate) is reached by surface coating with anionic surfactants); Ideonella sakaiensis [Furukawa 2018]
- degradation (enzyme shows good activity against commercial bottle-derived PET, which is highly crystallized and is was considerably active against PET film at low temperatures); Ideonella sakaiensis [Yoshida 2016]
- degradation (exchange of amino acid residues of TfCut2 involved in substrate binding with those present in LC-cutinase, UniProt ID G9BY57, from an uncultured bacterium, leads to enzyme variants with increased PET hydrolytic activity at 65°C. Variant causes a weight loss of PET films of more than 42% after 50 h of hydrolysis, corresponding to a 2.7fold increase compared to the wild type enzyme); Thermobifida fusca [Wei 2016a]
- degradation (mutant D204C/E253C/D174R causes a weight loss of PET films of 25.0% at 70°C after a reaction time of 48 h, compared to 0.3% for wild-type); Thermobifida fusca [Then 2016]
- degradation (the enzyme can offer an important contribution towards a future sustainable closed loop plastic recycling industry); Ideonella sakaiensis [Liu 2018]
- degradation (the enzyme is a potential tool to solve the issue of polyester plastic pollution); Ideonella sakaiensis [Ma 2018]
- degradation (the thermostability of the polyester hydrolase is sufficient to degrade semi-crystalline PET films at 65°C in the presence of 10 mM Ca2+ and 10 mM Mg2+ resulting in weight losses of up to 12.9% after a reaction time of 48 h); Thermobifida fusca [Then 2015]
- environmental protection (Tat-independent secretion of polyethylene terephthalate hydrolase PETase in Bacillus subtilis 168 mediated by its native signal peptide. Widespread utilization of polyethylene terephthalate (PET) has caused critical environmental pollution. The enzymatic degradation of PET is a promising solution to this problem. PETase, which exhibits much higher PET hydrolytic activity than other enzymes, is successfully secreted into extracellular milieu from Bacillus subtilis 168 under the direction of its native signal peptide (named SPPETase)); Ideonella sakaiensis [Huang 2018]

References:
[Wei 2014a] Wei, R.; Oeser, T.; Then, J.; Kühn, N.; Barth, M.; Schmidt, J.; Zimmermann, W. Functional characterization and structural modeling of synthetic polyester-degrading hydrolases from Thermomonospora curvata (2014), AMB Express, 4, 1-10.
[Roth 2014] Roth, C.; Wei, R.; Oeser, T.; Then, J.; Foellner, C.; Zimmermann, W.; Straeter, N. Structural and functional studies on a thermostable polyethylene terephthalate degrading hydrolase from Thermobifida fusca (2014), Appl. Microbiol. Biotechnol., 98, 7815-7823.
[Barth 2015] Barth, M.; Oeser, T.; Wei, R.; Then, J.; Schmidt, J.; Zimmermann, W. Effect of hydrolysis products on the enzymatic degradation of polyethylene terephthalate nanoparticles by a polyester hydrolase from Thermobifida fusca (2015), Biochem. Eng. J., 93, 222-228.
[Wei 2016a] Wei, R.; Oeser, T.; Schmidt, J.; Meier, R.; Barth, M.; Then, J.; Zimmermann, W. Engineered bacterial polyester hydrolases efficiently degrade polyethylene terephthalate due to relieved product inhibition (2016), Biotechnol. Bioeng., 113, 1658-1665.
[Then 2015] Then, J.; Wei, R.; Oeser, T.; Barth, M.; Belisario-Ferrari, M.R.; Schmidt, J.; Zimmermann, W. Ca2+ and Mg2+ binding site engineering increases the degradation of polyethylene terephthalate films by polyester hydrolases from Thermobifida fusca (2015), Biotechnol. J., 10, 592-598.
[Barth 2016a] Barth, M.; Honak, A.; Oeser, T.; Wei, R.; Belisario-Ferrari, M.R.; Then, J.; Schmidt, J.; Zimmermann, W. A dual enzyme system composed of a polyester hydrolase and a carboxylesterase enhances the biocatalytic degradation of polyethylene terephthalate films (2016), Biotechnol. J., 11, 1082-1087.
[Nimchua 2007] Nimchua, T.; Punnapayak, H.; Zimmermann, W. Comparison of the hydrolysis of polyethylene terephthalate fibers by a hydrolase from Fusarium oxysporum LCH I and Fusarium solani f. sp. pisi (2007), Biotechnol. J., 2, 361-364.
[Wei 2012] Wei, R.; Oeser, T.; Billig, S.; Zimmermann, W. A high-throughput assay for enzymatic polyester hydrolysis activity by fluorimetric detection (2012), Biotechnol. J., 7, 1517-1521.
[Then 2016] Then, J.; Wei, R.; Oeser, T.; Gerdts, A.; Schmidt, J.; Barth, M.; Zimmermann, W. A disulfide bridge in the calcium binding site of a polyester hydrolase increases its thermal stability and activity against polyethylene terephthalate (2016), FEBS open bio, 6, 425-432.
[Schmidt 2016] Schmidt, J.; Wei, R.; Oeser, T.; Belisario-Ferrari, M.R.; Barth, M.; Then, J.; Zimmermann, W. Effect of Tris, MOPS, and phosphate buffers on the hydrolysis of polyethylene terephthalate films by polyester hydrolases (2016), FEBS open bio, 6, 919-927.
[Wei 2014b] Wei, R.; Oeser, T.; Barth, M.; Weigl, N.; Lübs, A.; Schulz-Siegmund, M.; Hacker, M.; Zimmermann, W. Turbidimetric analysis of the enzymatic hydrolysis of polyethylene terephthalate nanoparticles (2014), J. Mol. Catal. B, 103, 72-78.
[Yoshida 2016] Yoshida, S.; Hiraga, K.; Takehana, T.; Taniguchi, I.; Yamaji, H.; Maeda, Y.; Toyohara, K.; Miyamoto, K.; Kimura, Y.; Oda, K. A bacterium that degrades and assimilates poly(ethylene terephthalate) (2016), Science, 351, 1196-1199.
[Seo 2018] Seo, H.; Kim, S.; Son, H.F.; Sagong, H.Y.; Joo, S.; Kim, K.J. Production of extracellular PETase from Ideonella sakaiensis using sec-dependent signal peptides in E. coli (2018), Biochem. Biophys. Res. Commun., 508, 250-255 .
[Fecker 2018] Fecker, T.; Galaz-Davison, P.; Engelberger, F.; Narui, Y.; Sotomayor, M.; Parra, L.P.; Ramirez-Sarmiento, C.A. Active site flexibility as a hallmark for efficient PET degradation by I. sakaiensis PETase (2018), Biophys. J., 114, 1302-1312 .
[Wei 2016b] Wei, R.; Oeser, T.; Schmidt, J.; Meier, R.; Barth, M.; Then, J.; Zimmermann, W. Engineered bacterial polyester hydrolases efficiently degrade polyethylene terephthalate due to relieved product inhibition (2016), Biotechnol. Bioeng., 113, 1658-1665 .
[Barth 2016b] Barth, M.; Honak, A.; Oeser, T.; Wei, R.; Belisario-Ferrari, M.R.; Then, J.; Schmidt, J.; Zimmermann, W. A dual enzyme system composed of a polyester hydrolase and a carboxylesterase enhances the biocatalytic degradation of polyethylene terephthalate films (2016), Biotechnol. J., 11, 1082-1087 .
[Liu 2018] Liu, B.; He, L.; Wang, L.; Li, T.; Li, C.; Liu, H.; Luo, Y.; Bao, R. Protein crystallography and site-direct mutagenesis analysis of the poly(ethylene terephthalate) hydrolase PETase from Ideonella sakaiensis (2018), ChemBioChem, 19, 1471-1475 .
[Furukawa 2018] Furukawa, M.; Kawakami, N.; Oda, K.; Miyamoto, K. Acceleration of enzymatic degradation of poly(ethylene terephthalate) by surface coating with anionic surfactants (2018), ChemSusChem, 11, 4018-4025 .
[Ma 2018] Ma, Y.; Yao, M.; Li, B.; Ding, M.; He, B.; Chen, S.; Zhou, X.; Yuan, Y. Enhanced poly(ethylene terephthalate) hydrolase activity by protein engineering (2018), Engineering, 4, 888-893 .
[Chen 2018] Chen, C.C.; Han, X.; Ko, T.P.; Liu, W.; Guo, R.T. Structural studies reveal the molecular mechanism of PETase (2018), FEBS J., 285, 3717-3723 .
[Gamerith 2017] Gamerith, C.; Vastano, M.; Ghorbanpour, S.M.; Zitzenbacher, S.; Ribitsch, D.; Zumstein, M.T.; Sander, M.; Herrero Acero, E.; Pellis, A.; Guebitz, G.M. Enzymatic degradation of aromatic and aliphatic polyesters by P. pastoris expressed cutinase 1 from Thermobifida cellulosilytica (2017), Front. Microbiol., 8, 938 .
[Huang 2018] Huang, X.; Cao, L.; Qin, Z.; Li, S.; Kong, W.; Liu, Y. Tat-independent secretion of polyethylene terephthalate hydrolase PETase in Bacillus subtilis 168 mediated by its native signal peptide (2018), J. Agric. Food Chem., 66, 13217-13227 .
[de Castro 2017] de Castro, A.M.; Carniel, A.; Nicomedes Junior, J.; da Conceicao Gomes, A.; Valoni, E. Screening of commercial enzymes for poly(ethylene terephthalate) (PET) hydrolysis and synergy studies on different substrate sources (2017), J. Ind. Microbiol. Biotechnol., 44, 835-844 .
[Han 2017] Han, X.; Liu, W.; Huang, J.W.; Ma, J.; Zheng, Y.; Ko, T.P.; Xu, L.; Cheng, Y.S.; Chen, C.C.; Guo, R.T. Structural insight into catalytic mechanism of PET hydrolase (2017), Nat. Commun., 8, 2106 .
[Joo 2018] Joo, S.; Cho, I.; Seo, H.; Son, H.; Sagong, H.; Shin, T.; Choi, S.; Lee, S.; Kim, K. Structural insight into molecular mechanism of poly(ethylene terephthalate) degradation (2018), Nat. Commun., 9, 382 .
[Austin 2018] Austin, H.P.; Allen, M.D.; Donohoe, B.S.; Rorrer, N.A.; Kearns, F.L.; Silveira, R.L.; Pollard, B.C.; Dominick, G.; Duman, R.; El Omari, K.; Mykhaylyk, V.; Wagner, A.; Michener, W.E.; Amore, A.; Skaf, M.S.; Crowley, M.F.; Thorne, A.W.; Johnson, C.W.; Woodcock, H.L.; McGeehan, J.E.; Beckham, G.T. Characterization and engineering of a plastic-degrading aromatic polyesterase (2018), Proc. Natl. Acad. Sci. USA, 115, E4350-E4357 .